LINC00355 (Homo sapiens): relations recorded in Comparative Toxicogenomics Database

LINC00355 is affected by S-(1,2-dichlorovinyl)-L-cysteine [PMID 35811015]; lipopolysaccharide [PMID 35811015]; mercury dichloride [PMID 27188386]; propofol [PMID 35238236].